Automatic matches of the figure's words to Homo sapiens gene names (unchecked): MET

Caption: Role of CSCs in the formation of NEPC. Following ADT treatment for prostate cancer, CSCs that are resistant to apoptosis persist. Under the pressure of ADT, these CSCs undergo epigenetic changes and genetic mutations, differentiating into drug-resistant CRPC cells and highly invasive NEPC cells. NEPC cells, through neuroendocrine mechanisms, further induce the differentiation of CSCs into NEPC cells, forming a complete alternative AR pathway
Paper: Mechanisms of neuroendocrine differentiation in castration-resistant prostate cancer and advances in the treatment of neuroendocrine prostate cancer. Bo Shao, et al. Ann Med. 2025 Oct 1;57(1). PMC12490359, F4
Pathway figure: CSCs in the formation of NEPC
